Function network built upon genes selected from the identified genetic component
Multifaceted Genomic Risk for Brain Function in Schizophrenia. Jiayu Chen, et al. Neuroimage. ;61(4):866-875. PMC3376184, Figure 3

Function network built upon genes selected from the identified genetic component. Orange nodes: identified genes; grey nodes: employed bridging entities; black edge: interaction between two nodes (solid: direct; dashed: indirect); blue lines: the involvement of a node with a canonical pathway. Four neurotransmitter signaling pathways were identified from Ingenuity pathway knowledge base.

Candidate Homo sapiens genes, from OCR of the figure and alias matching: CP, PPP2R2C, BDNF, COMT, TRAF3, FOS, HTR7, PRKCD, CAMK2D, DRD3, ERBB4, CAMK2A, FLNA, GABRA4, GRIN2B, GABRG3, AGA
